A mathematical model (Homo sapiens)

Compartments: Default (size 1); cytosol (size 1) GO:0005829; ER (size 0.1) GO:0005783

Species
- RhoGAP [cytosol]: symbol s118; initial 0.1; UniProt Q9NRY4 ARHGAP35; InterPro IPR008936
- Rho-kinase [cytosol]: symbol s124; initial 0.042; UniProt Q13464 ROCK1
- pro_thrombinR [cytosol]: symbol s130; initial 0.42; UniProt P25116 F2R; InterPro IPR000935
- Ca_super_2_plus__endsuper_ [cytosol]: symbol s135; initial 0.0833; CHEBI:29108; KEGG C00076
- PIP2 [cytosol]: symbol s151; initial 10; fixed; CHEBI:18348; KEGG C04637
- IP3 [cytosol]: symbol s152; initial 0.3; CHEBI:16595; KEGG C01245
- DAG [cytosol]: symbol s153; initial 0; CHEBI:18035; KEGG C00165
- PC [cytosol]: symbol s164; initial 0
- Inositol [cytosol]: symbol s165; initial 0; CHEBI:17268; KEGG C00137
- IP3R [cytosol]: symbol s171; initial 0.008333; UniProt Q14643 ITPR1
- Ca_super_2_plus__endsuper_ store [ER]: symbol s172; initial 155; CHEBI:29108; KEGG C00076
- 3IP3.IP3R [cytosol]: symbol s173; initial 0; CHEBI:16595; UniProt Q14643 ITPR1; KEGG C01245
- thrombin_R [cytosol]: symbol s174; initial 0; UniProt P25116 F2R; InterPro IPR000935
- sa40_degraded [cytosol]: symbol s183; initial 0
- RGS [cytosol]: symbol s184; initial 0; UniProt O94810 RGS11; InterPro IPR000342
- G_sub_q_endsub__alpha_.GTP [cytosol]: symbol s187; initial 0; CHEBI:15996; UniProt P29992 GNA11; KEGG C00044
- thrombin [Default]: symbol s2; initial 0; fixed; UniProt P00734 F2
- Rho_GAP [cytosol]: symbol s213; initial 0; UniProt Q9NRY4 ARHGAP35
- Rho.GTP [cytosol]: symbol s214; initial 0.005; CHEBI:15996; UniProt P61586 RHOA; KEGG C00044
- Rho.GDP [cytosol]: symbol s231; initial 0.09; CHEBI:17552; UniProt P61586 RHOA; KEGG C00035
- Rho_GEF [cytosol]: symbol s233; initial 0; UniProt Q92888 ARHGEF1
- Rho_GEF_active [cytosol]: symbol s245; initial 0
- Rho.GTP.Rho-kinase [cytosol]: symbol s252; initial 0.005; CHEBI:15996; UniProt Q13464 ROCK1; UniProt P61586 RHOA; KEGG C00044
- Ca_super_2_plus__endsuper_ ext [Default]: symbol s267; initial 4000; fixed; CHEBI:29108; KEGG C00076
- CaM [cytosol]: symbol s276; initial 19.65; UniProt P62158 CALM1; KEGG C00391
- Ca_super_2_plus__endsuper_.CaM [cytosol]: symbol s277; initial 0.3; CHEBI:29108; UniProt P62158 CALM1; KEGG C00391; KEGG C00076
- 2Ca_super_2_plus__endsuper_.CaM [cytosol]: symbol s278; initial 0; CHEBI:29108; UniProt P62158 CALM1; KEGG C00391; KEGG C00076
- 3Ca_super_2_plus__endsuper_.CaM [cytosol]: symbol s279; initial 0; CHEBI:29108; UniProt P62158 CALM1; KEGG C00391; KEGG C00076
- 4Ca_super_2_plus__endsuper_.CaM [cytosol]: symbol s280; initial 0; CHEBI:29108; UniProt P62158 CALM1; KEGG C00391; KEGG C00076
- MLCK [cytosol]: symbol s289; initial 0.69; UniProt Q9H1R3 MYLK2
- MLCK.Ca_super_2_plus__endsuper_.CaM [cytosol]: symbol s292; initial 0.05; CHEBI:29108; UniProt P62158 CALM1; UniProt Q9H1R3 MYLK2; KEGG C00391; KEGG C00076
- MLCK.2Ca_super_2_plus__endsuper_.CaM [cytosol]: symbol s293; initial 0; CHEBI:29108; UniProt P62158 CALM1; UniProt Q9H1R3 MYLK2; KEGG C00391; KEGG C00076
- MLCK.3Ca_super_2_plus__endsuper_.CaM [cytosol]: symbol s294; initial 0; CHEBI:29108; UniProt P62158 CALM1; UniProt Q9H1R3 MYLK2; KEGG C00391; KEGG C00076
- MLCK.4Ca_super_2_plus__endsuper_.CaM [cytosol]: symbol s295; initial 0; CHEBI:29108; UniProt P62158 CALM1; UniProt Q9H1R3 MYLK2; KEGG C00391; KEGG C00076
- PKC [cytosol]: symbol s309; initial 2; UniProt P17252 PRKCA
- PKC active1 [cytosol]: symbol s310; initial 0.039823; UniProt P17252 PRKCA
- PKC.DAG [cytosol]: symbol s311; initial 0; CHEBI:18035; UniProt P17252 PRKCA; KEGG C00165
- PKC active_2 [cytosol]: symbol s314; initial 0.68193; UniProt P17252 PRKCA
- PKC active_3 [cytosol]: symbol s324; initial 0; UniProt P17252 PRKCA
- csa39_degraded [cytosol]: symbol s329; initial 0
- csa36_degraded [cytosol]: symbol s330; initial 0
- csa35_degraded [cytosol]: symbol s331; initial 0
- PKC active_1.CPI [cytosol]: symbol s332; initial 0; UniProt Q96A00 PPP1R14A; UniProt P17252 PRKCA
- PKC active_2.CPI [cytosol]: symbol s335; initial 0; UniProt Q96A00 PPP1R14A; UniProt P17252 PRKCA
- PKC active_3.CPI [cytosol]: symbol s338; initial 0; UniProt Q96A00 PPP1R14A; UniProt P17252 PRKCA
- CPI-17 [cytosol]: symbol s349; initial 0.059; UniProt Q96A00 PPP1R14A
- CPI-17 [cytosol]: symbol s350; initial 0; UniProt Q96A00 PPP1R14A
- MYPT1_PPase [cytosol]: symbol s351; initial 0.7; UniProt O14974 PPP1R12A
- CPI-17.MYPT1_PPase [cytosol]: symbol s352; initial 0; UniProt O14974 PPP1R12A; UniProt Q96A00 PPP1R14A
- CPI-17.MYPT1_PPase [cytosol]: symbol s355; initial 0; UniProt O14974 PPP1R12A; UniProt Q96A00 PPP1R14A
- MLC [cytosol]: symbol s358; initial 4.3; KEGG C03875; UniProt P05976 MYL1
- MLC [cytosol]: symbol s359; initial 0.6; KEGG C03875; UniProt P05976 MYL1
- MLC [cytosol]: symbol s360; initial 0.1; KEGG C01003; UniProt P05976 MYL1
- Rho-kinase.MLC [cytosol]: symbol s361; initial 0; UniProt Q13464 ROCK1; UniProt P05976 MYL1
- Rho-kinase.MLC [cytosol]: symbol s362; initial 0; UniProt Q13464 ROCK1; UniProt P05976 MYL1
- thrombin_ligand [Default]: symbol s4; initial 0; UniProt P00734 F2
- G_beta__gamma__1 [cytosol]: symbol s410; initial 0; UniProt P63211 GNGT1; UniProt P62873 GNB1
- G_beta__gamma__2 [cytosol]: symbol s421; initial 0; UniProt P63211 GNGT1; UniProt P62873 GNB1
- PLC_beta_ [cytosol]: symbol s424; initial 0.57; UniProt Q9NQ66 PLCB1
- Ca_super_2_plus__endsuper_ trunsp [cytosol]: symbol s430; initial 0.5; CHEBI:29108; KEGG C00076
- Ca_super_2_plus__endsuper_ pump [cytosol]: symbol s432; initial 0.1; CHEBI:29108; KEGG C00076
- G_sub_12_endsub__alpha__beta__gamma__thrombinR active [cytosol]: symbol s435; initial 0; UniProt P25116 F2R; UniProt P63211 GNGT1; UniProt P62873 GNB1; UniProt Q03113 GNA12; InterPro IPR000935
- p115RhoGEF.GTP_alpha_ [cytosol]: symbol s436; initial 0; CHEBI:15996; UniProt Q03113 GNA12; UniProt Q92888 ARHGEF1; KEGG C00044
- G_sub_12_endsub__alpha__beta__gamma_ [cytosol]: symbol s437; initial 0.5; UniProt P63211 GNGT1; UniProt P62873 GNB1; UniProt Q03113 GNA12
- G_sub_12_endsub__alpha_.GDP [cytosol]: symbol s438; initial 0; CHEBI:17552; UniProt Q03113 GNA12; KEGG C00035
- G_sub_12_endsub__alpha_.GTP [cytosol]: symbol s439; initial 0; CHEBI:15996; UniProt Q03113 GNA12; KEGG C00044
- G_sub_q_endsub__alpha_.GDP [cytosol]: symbol s440; initial 0; CHEBI:17552; UniProt P29992 GNA11; KEGG C00035
- G_sub_q_endsub__alpha__beta__gamma__thrombinR active [cytosol]: symbol s441; initial 0; UniProt P25116 F2R; UniProt P63211 GNGT1; UniProt P62873 GNB1; UniProt P29992 GNA11
- G_sub_q_endsub__alpha__beta__gamma_ [cytosol]: symbol s442; initial 0.5; UniProt P63211 GNGT1; UniProt P62873 GNB1; UniProt P29992 GNA11
- PLC_beta_.G_sub_q_endsub__alpha_.GTP [cytosol]: symbol s443; initial 0; CHEBI:15996; UniProt Q9NQ66 PLCB1; UniProt P63211 GNGT1; UniProt P62873 GNB1; UniProt P29992 GNA11; KEGG C00044
- 2Ca_super_2_plus__endsuper_ .Ca_super_2_plus__endsuper_ trunsp [cytosol]: symbol s444; initial 0; CHEBI:29108; KEGG C00076
- Ca_super_2_plus__endsuper_  pump.Ca_super_2_plus__endsuper_ [cytosol]: symbol s446; initial 0; CHEBI:29108; KEGG C00076
- Rho.GTP.Rho-kinase.MLC [cytosol]: symbol s449; initial 0; CHEBI:15996; UniProt P61586 RHOA; UniProt Q13464 ROCK1; UniProt P05976 MYL1; KEGG C00044
- Rho.GTP.Rho-kinase.MLC [cytosol]: symbol s456; initial 0; CHEBI:15996; UniProt P61586 RHOA; UniProt Q13464 ROCK1; UniProt P05976 MYL1; KEGG C00044
- MYPT1.Rho-kinase [cytosol]: symbol s463; initial 0; UniProt Q13464 ROCK1; UniProt O14974 PPP1R12A
- MYPT1.MLC [cytosol]: symbol s467; initial 0; UniProt P05976 MYL1; UniProt O14974 PPP1R12A
- MYPT1.MLC [cytosol]: symbol s470; initial 0; UniProt P05976 MYL1; UniProt O14974 PPP1R12A
- MYPT1.MLC [cytosol]: symbol s477; initial 0; UniProt P05976 MYL1; UniProt O14974 PPP1R12A
- GTP [cytosol]: symbol s48; initial 50; fixed; CHEBI:15996; KEGG C00044
- MYPT1.MLC [cytosol]: symbol s480; initial 0; UniProt P05976 MYL1; UniProt O14974 PPP1R12A
- MLCK.MLC [cytosol]: symbol s487; initial 0; UniProt Q9H1R3 MYLK2; UniProt P05976 MYL1
- MLCK.MLC [cytosol]: symbol s491; initial 0; UniProt Q9H1R3 MYLK2; UniProt P05976 MYL1
- MYPT1.Rho-kinase [cytosol]: symbol s496; initial 0; UniProt Q13464 ROCK1; UniProt O14974 PPP1R12A
- GDP [cytosol]: symbol s50; initial 5; fixed; CHEBI:17552; KEGG C00035
- MLCK.4Ca_super_2_plus__endsuper_.CaM.MLC [cytosol]: symbol s506; initial 0; CHEBI:29108; UniProt Q9H1R3 MYLK2; UniProt P62158 CALM1; UniProt P05976 MYL1; KEGG C00391; KEGG C00076
- MLCK.3Ca_super_2_plus__endsuper_.CaM.MLC [cytosol]: symbol s512; initial 0; CHEBI:29108; UniProt Q9H1R3 MYLK2; UniProt P62158 CALM1; UniProt P05976 MYL1; KEGG C00391; KEGG C00076
- MLCK.4Ca_super_2_plus__endsuper_.CaM.MLC [cytosol]: symbol s513; initial 0; CHEBI:29108; UniProt Q9H1R3 MYLK2; UniProt P62158 CALM1; UniProt P05976 MYL1; KEGG C00391; KEGG C00076
- MLCK.3Ca_super_2_plus__endsuper_.CaM.MLC [cytosol]: symbol s520; initial 0; CHEBI:29108; UniProt Q9H1R3 MYLK2; UniProt P62158 CALM1; UniProt P05976 MYL1; KEGG C00391; KEGG C00076
- MLCK.2Ca_super_2_plus__endsuper_.CaM.MLC [cytosol]: symbol s526; initial 0; CHEBI:29108; UniProt Q9H1R3 MYLK2; UniProt P62158 CALM1; UniProt P05976 MYL1; KEGG C00391; KEGG C00076
- MLCK.2Ca_super_2_plus__endsuper_.CaM.MLC [cytosol]: symbol s539; initial 0; CHEBI:29108; UniProt Q9H1R3 MYLK2; UniProt P62158 CALM1; UniProt P05976 MYL1; KEGG C00391; KEGG C00076
- MLCK.Ca_super_2_plus__endsuper_.CaM.MLC [cytosol]: symbol s546; initial 0; CHEBI:29108; UniProt Q9H1R3 MYLK2; UniProt P62158 CALM1; UniProt P05976 MYL1; KEGG C00391; KEGG C00076
- thrombinR [cytosol]: symbol s55; initial 0; UniProt P25116 F2R; InterPro IPR000935
- MLCK.Ca_super_2_plus__endsuper_.CaM.MLC [cytosol]: symbol s551; initial 0; CHEBI:29108; UniProt Q9H1R3 MYLK2; UniProt P62158 CALM1; UniProt P05976 MYL1; KEGG C00391; KEGG C00076
- Ca_super_2_plus__endsuper_ ext leak [cytosol]: symbol s556; initial 0.00833; CHEBI:29108; KEGG C00076
- Ca_super_2_plus__endsuper_ int leak [cytosol]: symbol s557; initial 0.001; CHEBI:29108; KEGG C00076
- PLC_beta_.G_sub_q_endsub__alpha_.GTP.Ca_super_2_plus__endsuper_ [cytosol]: symbol s564; initial 0; CHEBI:15996; CHEBI:29108; UniProt Q9NQ66 PLCB1; UniProt P29992 GNA11; KEGG C00044; KEGG C00076
- PKC.Ca_super_2_plus__endsuper_.DAG [cytosol]: symbol s565; initial 0; CHEBI:18035; CHEBI:29108; UniProt P17252 PRKCA; KEGG C00165; KEGG C00076
- PKC.Ca_super_2_plus__endsuper_ [cytosol]: symbol s566; initial 0.094; CHEBI:29108; UniProt P17252 PRKCA; KEGG C00076
- PLC_beta_.G_sub_q_endsub_.GTP.Ca.PIP2 [cytosol]: symbol s567; initial 0; CHEBI:15996; CHEBI:29108; UniProt Q9NQ66 PLCB1; UniProt P29992 GNA11; KEGG C00044; KEGG C00076
- PLC_beta_.Ca.PIP2 [cytosol]: symbol s568; initial 0.08; CHEBI:18348; CHEBI:29108; UniProt Q9NQ66 PLCB1; KEGG C04637; KEGG C00076
- PLC_beta_.Ca_super_2_plus__endsuper_ [cytosol]: symbol s569; initial 0.15; CHEBI:29108; UniProt Q9NQ66 PLCB1; KEGG C00076
- thrombinR active [cytosol]: symbol s57; initial 0; UniProt P25116 F2R; InterPro IPR000935
- MYPT1_PPase [cytosol]: symbol s570; initial 0.4941; UniProt O14974 PPP1R12A
- RGS [cytosol]: symbol s93; initial 0.2; UniProt O94810 RGS11; InterPro IPR000342
- p115RhoGEF [cytosol]: symbol s98; initial 0.1; UniProt Q92888 ARHGEF1; InterPro IPR000219

Reactions
1. A2-1.1: thrombin [Default] + pro_thrombinR [cytosol] <=> thrombin_R [cytosol]
   rate = c1 * ((1 + ratio) * Vmax * s130 * s2 / Km - Vmax * ratio * s174)
   with Km = 5 microMolar, ratio = 4, Vmax = 15 per sec
   EC 3.4.21.5, GO:0015057, GO:0005102
2. D1-1: Ca_super_2_plus__endsuper_ trunsp [cytosol] + 2 Ca_super_2_plus__endsuper_ [cytosol] <=> 2Ca_super_2_plus__endsuper_ .Ca_super_2_plus__endsuper_ trunsp [cytosol]
   rate = c1 * (kf * s135 * s135 * s430 - kb * s444)
   with kf = 30 per uM2 per sec, kb = 3 per sec
   GO:0051928
3. E1-7: PKC.Ca_super_2_plus__endsuper_ [cytosol] + DAG [cytosol] <=> PKC.Ca_super_2_plus__endsuper_.DAG [cytosol]
   rate = c1 * (kf * s566 * s153 - kb * s565)
   with kf = 0.004 per uM per sec, kb = 8.6348 per sec
   GO:0007205, GO:0019992
4. E1-8: PKC.Ca_super_2_plus__endsuper_.DAG [cytosol] <=> PKC active_3 [cytosol]
   rate = c1 * (kf * s565 - kb * s324)
   with kf = 1 per sec, kb = 0.1 per sec
   GO:0007205
5. E1-9: PKC active_3 [cytosol] => csa39_degraded [cytosol]
   rate = c1 * kf * s324
   with kf = 4.63e-05 per sec
   GO:0030163
6. E1-6: PKC active_2 [cytosol] => csa36_degraded [cytosol]
   rate = c1 * kf * s314
   with kf = 4.63e-05 per sec
   GO:0030163
7. E1-2: PKC active1 [cytosol] => csa35_degraded [cytosol]
   rate = c1 * kf * s310
   with kf = 4.63e-05 per sec
   GO:0030163
8. D2-1.1: Ca_super_2_plus__endsuper_ pump [cytosol] + Ca_super_2_plus__endsuper_ [cytosol] <=> Ca_super_2_plus__endsuper_  pump.Ca_super_2_plus__endsuper_ [cytosol]
   rate = c1 * ((1 + ratio) * Vmax * s432 * s135 / Km - Vmax * ratio * s446)
   with Km = 0.04 microMolar, ratio = 4, Vmax = 4.9 per sec
   GO:0051928
9. E2-1.1.3: PKC active_3 [cytosol] + CPI-17 [cytosol] (s349) <=> PKC active_3.CPI [cytosol]
   rate = c1 * ((1 + ratio) * Vmax * s324 * s349 / Km - Vmax * ratio * s338)
   with Km = 0.0014 microMolar, ratio = 4, Vmax = 3.94 per sec
   EC 2.7.11.13, GO:0005080, GO:0004697
10. E2-1.1.2: PKC active_2 [cytosol] + CPI-17 [cytosol] (s349) <=> PKC active_2.CPI [cytosol]
   rate = c1 * ((1 + ratio) * Vmax * s314 * s349 / Km - ratio * Vmax * s335)
   with Km = 0.0014 microMolar, ratio = 4, Vmax = 3.94 per sec
   EC 2.7.11.13, GO:0005080, GO:0004698
11. E2-1.1.1: PKC active1 [cytosol] + CPI-17 [cytosol] (s349) <=> PKC active_1.CPI [cytosol]
   rate = c1 * ((1 + ratio) * Vmax * s310 * s349 / Km - Vmax * ratio * s332)
   with Km = 0.0014 microMolar, ratio = 4, Vmax = 3.94 per sec
   EC 2.7.11.13, GO:0005080, GO:0004699
12. E2-1.2.3: PKC active_3.CPI [cytosol] => PKC active_3 [cytosol] + CPI-17 [cytosol] (s350)
   rate = c1 * Vmax * s338
   with Vmax = 3.94 per sec
   EC 2.7.11.13, GO:0004697
13. E2-1.2.2: PKC active_2.CPI [cytosol] => PKC active_2 [cytosol] + CPI-17 [cytosol] (s350)
   rate = c1 * Vmax * s335
   with Vmax = 3.94 per sec
   EC 2.7.11.13, GO:0004698
14. E2-1.2.1: PKC active_1.CPI [cytosol] => PKC active1 [cytosol] + CPI-17 [cytosol] (s350)
   rate = c1 * Vmax * s332
   with Vmax = 3.94 per sec
   EC 2.7.11.13, GO:0004699
15. E1-10: CPI-17 [cytosol] (s350) => CPI-17 [cytosol] (s349)
   rate = c1 * kf * s350
   with kf = 0.5 per sec
   GO:0006470
16. E1-11: MYPT1_PPase [cytosol] (s351) + CPI-17 [cytosol] (s350) <=> CPI-17.MYPT1_PPase [cytosol] (s352)
   rate = c1 * (kf * s351 * s350 - kb * s352)
   with kf = 100 per uM per sec, kb = 0.62 per sec
   GO:0017020
17. E1-12: MYPT1_PPase [cytosol] (s351) + CPI-17 [cytosol] (s349) <=> CPI-17.MYPT1_PPase [cytosol] (s355)
   rate = c1 * (kf * s351 * s349 - kb * s355)
   with kf = 0.01 per uM per sec, kb = 0.1 per sec
   GO:0017020
18. E1-13: CPI-17.MYPT1_PPase [cytosol] (s352) => CPI-17.MYPT1_PPase [cytosol] (s355)
   rate = c1 * kf * s352
   with kf = 0.5 per sec
   GO:0006470
19. A1-2: GTP [cytosol] + G_sub_12_endsub__alpha__beta__gamma__thrombinR active [cytosol] => G_sub_12_endsub__alpha_.GTP [cytosol] + G_beta__gamma__1 [cytosol] + GDP [cytosol] + thrombinR [cytosol]
   rate = c1 * kf * s48 * s435
   with kf = 0.01 per uM per sec
   GO:0015057, GO:0031684, GO:0003924
20. F2-1.1: Rho-kinase [cytosol] + MLC [cytosol] (s358) <=> Rho-kinase.MLC [cytosol] (s361)
   rate = c1 * ((1 + ratio) * Vmax * s124 * s358 / Km - Vmax * ratio * s361)
   with Km = 4.5099 microMolar, ratio = 16.617, Vmax = 1.28 per sec
   GO:0032027
21. F2-2.1: Rho-kinase [cytosol] + MLC [cytosol] (s359) <=> Rho-kinase.MLC [cytosol] (s362)
   rate = c1 * ((1 + ratio) * Vmax * s124 * s359 / Km - Vmax * ratio * s362)
   with Km = 4.5099 microMolar, ratio = 16.617, Vmax = 1.28 per sec
   GO:0032027
22. F2-1.2: Rho-kinase.MLC [cytosol] (s361) => MLC [cytosol] (s359) + Rho-kinase [cytosol]
   rate = c1 * Vmax * s361
   with Vmax = 1.28 per sec
   EC 2.7.11.1, GO:0004674
23. F2-2.2: Rho-kinase.MLC [cytosol] (s362) => MLC [cytosol] (s360) + Rho-kinase [cytosol]
   rate = c1 * Vmax * s362
   with Vmax = 1.28 per sec
   EC 2.7.11.1, GO:0004674
24. F2-3.1: Rho.GTP.Rho-kinase [cytosol] + MLC [cytosol] (s358) <=> Rho.GTP.Rho-kinase.MLC [cytosol] (s456)
   rate = c1 * ((1 + ratio) * Vmax * s252 * s358 / Km - Vmax * ratio * s456)
   with Km = 2.47 microMolar, ratio = 0.4261, Vmax = 8.66 per sec
   GO:0017049, GO:0032027
25. F2-4.1: Rho.GTP.Rho-kinase [cytosol] + MLC [cytosol] (s359) => Rho.GTP.Rho-kinase.MLC [cytosol] (s449)
   rate = c1 * ((1 + ratio) * Vmax * s252 * s359 / Km - Vmax * ratio * s449)
   with Km = 2.47 microMolar, ratio = 0.4261, Vmax = 8.66 per sec
   GO:0032027, GO:0017049
26. F2-3.2: Rho.GTP.Rho-kinase.MLC [cytosol] (s456) => Rho.GTP.Rho-kinase [cytosol] + MLC [cytosol] (s359)
   rate = c1 * Vmax * s456
   with Vmax = 8.66 per sec
   EC 2.7.11.1, GO:0004674
27. F2-4.2: Rho.GTP.Rho-kinase.MLC [cytosol] (s449) => Rho.GTP.Rho-kinase [cytosol] + MLC [cytosol] (s360)
   rate = c1 * Vmax * s449
   with Vmax = 8.66 per sec
   EC 2.7.11.1, GO:0004674
28. F2-14.1: Rho-kinase [cytosol] + MYPT1_PPase [cytosol] (s351) <=> MYPT1.Rho-kinase [cytosol] (s463)
   rate = c1 * ((1 + ratio) * Vmax * s124 * s351 / Km - Vmax * ratio * s463)
   with Km = 0.18 microMolar, ratio = 0.23288, Vmax = 1.46 per sec
   GO:0019901, GO:0017020
29. F2-14.2: MYPT1.Rho-kinase [cytosol] (s463) => Rho-kinase [cytosol] + MYPT1_PPase [cytosol] (s570)
   rate = c1 * Vmax * s463
   with Vmax = 1.46 per sec
   EC 2.7.11.1, GO:0004674, GO:0017020
30. F2-13.1: Rho.GTP.Rho-kinase [cytosol] + MYPT1_PPase [cytosol] (s351) <=> MYPT1.Rho-kinase [cytosol] (s496)
   rate = c1 * ((1 + ratio) * Vmax * s252 * s351 / Km - Vmax * ratio * s496)
   with Km = 0.1 microMolar, ratio = 0.028278, Vmax = 17.505 per sec
   GO:0019901, GO:0017049, GO:0017020
31. F2-13.2: MYPT1.Rho-kinase [cytosol] (s496) => Rho.GTP.Rho-kinase [cytosol] + MYPT1_PPase [cytosol] (s570)
   rate = c1 * Vmax * s496
   with Vmax = 17.505 per sec
   EC 2.7.11.1, GO:0004674, GO:0017020

This is maeda1 (SBML model, repository ICB-DCM/solverstudy).

Organism: Homo sapiens (part 1 of 2)